MIR215 (microRNA 215)
Signalling relations curated in SPIKE. Organism: Homo sapiens.

Upstream: TP53 activates (+) MIR215 by transcription regulation [Pichiorri 2010, PMID 20951946] [Suzuki 2011, PMID 20876186]
Downstream: MIR215 inhibits (-) DTL by translational regulation [Song 2010, PMID 20433742]
Downstream: MIR215 inhibits (-) CDKN1A by mrna stability [Braun 2008, PMID 19074875] [Wan 2011, PMID 21741842]
Downstream: MIR215 inhibits (-) DHFR. Luciferase activity assay [Song 2010, PMID 20433742]
Downstream: MIR215 inhibits (-) TYMS. Luciferase activity assay [Song 2010, PMID 20433742]